Histone acetyltransferase KAT7 (gene KAT7, UniProt O95251, HMDBP11580, locus 17q21.32); also called Histone acetyltransferase binding to ORC1, MOZ, YBF2/SAS3, SAS2 and TIP60 protein 2, MYST-2, Lysine acetyltransferase 7

Organism: Homo sapiens
Type: enzyme
EC: 2.3.1.48
Location: Nucleus; nucleoplasm
General function: Involved in transferase activity, transferring acyl groups other than amino-acyl groups
Specific function: Component of the HBO1 complex which has a histone H4-specific acetyltransferase activity, a reduced activity toward histone H3 and is responsible for the bulk of histone H4 acetylation in vivo. Through chromatin acetylation it may regulate DNA replication and act as a coactivator of TP53-dependent transcription. Specifically represses AR-mediated transcription.
Domains: MOZ_SAS; (PF01853), zf-C2HC (PF01530)

Reactions
Acetyl-CoA+[histone] = Coenzyme A+acetyl-[histone] (experimental data)

Associated metabolites
Acetyl-CoA; Coenzyme A

Gene Ontology
Biological process: histone H4-K8 acetylation; histone H4-K5 acetylation; histone H4-K12 acetylation; histone H3 acetylation; DNA replication; transcription, DNA-dependent; regulation of transcription, DNA-dependent
Cellular component: histone acetyltransferase complex
Component: organelle; intracellular; nucleus; intracellular membrane-bounded organelle; membrane-bounded organelle; cell part
Function: cation binding; metal ion binding; binding; catalytic activity; transition metal ion binding; zinc ion binding; transferase activity; sequence-specific dna binding transcription factor activity; ion binding; transferase activity, transferring acyl groups; transferase activity, transferring acyl groups other than amino-acyl groups
Molecular function: sequence-specific DNA binding transcription factor activity; histone acetyltransferase activity; metal ion binding; zinc ion binding
Process: regulation of biological process; regulation of transcription, dna-dependent; biological regulation; regulation of metabolic process; regulation of macromolecule metabolic process; regulation of gene expression; regulation of transcription

References
PMID 14702039, PMID 15489334, PMID 19608861, PMID 18669648, PMID 19690332, PMID 17081983, PMID 19413330, PMID 17525332, PMID 16964243, PMID 16387653, PMID 19007248, PMID 10930412, PMID 10438470, PMID 11278932